SynGO synapse annotation of Cyfip1
GO-CAM causal activity model. Organism: Mus musculus.
Rationale: Cyfip1 haploinsufficiency leads to more and immature spines in primary cortical mouse neurons (DIV 14).. Experimental description: 3- to 4-week-old males C57BL/6J

Annotated activities:
1. activity of Cyfip1 [cell-based assay, confocal microscopy, knockout: PMID 24050404]
   part of: regulation of modification of postsynaptic actin cytoskeleton (occurs in neocortex) [PMID 24050404]

Gene products: Cyfip1